Caption: The possibly mechanisms underlying dihydromyricetin (DMY) against sodium nitroprusside (SNP) in the HUVECs. DMY treatment activates PI3K/AKT/ FoxO3a pathway and subsequently drives FoxO3a out of nuclei, which inhibits apoptosis. SNP, a nitric oxide donor, creates oxidase stress and subsequently down‐regulates PI3K/AKT/FoxO3a pathway. Additionally, DMY may modulate others signal pathway such as mTOR, STAT3/NF‐κB to antiapoptosis in the HUVECs
Paper: Dihydromyricetin protects HUVECs of oxidative damage induced by sodium nitroprusside through activating PI3K/Akt/FoxO3a signalling pathway. Xiaoying Zhang, et al. J Cell Mol Med. 2019 Jul;23(7):4829-4838. PMC6584490, F9
Pathway figure: Possibly mechanisms underlying dihydromyricetin (DMY) against sodium nitroprusside (SNP) in the HUVECs
